MNXR169391: protodeoxyviolaceinate monooxygenase

Reaction: CO2 (MNXM13) + NADP(+) (MNXM5) + proviolacein (MNXM98919) + 2 H2O (WATER) = 2 H(+) (MNXM1) + 2 O2 (MNXM735438) + NADPH (MNXM738702) + protodeoxyviolaceinate (MNXM97268)
Mass and charge balanced.
EC numbers: 1.14.13.217 (protodeoxyviolaceinate monooxygenase)

The same reaction in each source database:
- Rhea 49748: protodeoxyviolaceinate + NADPH + 2 O2 + 2 H(+) = proviolacein + CO2 + NADP(+) + 2 H2O
